# serine protease
Organism: Homo sapiens
Source: OmniPath, functional category of intercellular communication
Parent category: cell surface peptidase

Members (23):
CORIN, HPN, HTRA1, PRSS21, PRSS37, PRSS41, PRSS55, PRSS8, ST14, TMPRSS11A, TMPRSS11B, TMPRSS11D, TMPRSS11E, TMPRSS11F, TMPRSS12, TMPRSS13, TMPRSS2, TMPRSS4, TMPRSS5, TMPRSS6, TMPRSS7, TMPRSS9, TPSG1